The Crown Ether Macrocycle K+ Channel (CEM_K+C) Family (TC 1.D.246)
============================================================

Transporter Classification Database family. Class 1: Channels/Pores; subclass 1.D: Non-Ribosomally Synthesized Channels.

The Crown Ether Macrocycle K+ Channel (CEM_K+C) Family Yuan et al. 2024 reported and reviewed the characterization of crown ether macrocycles having multiple –OCH2CH2–ether repeating units. Crown ethers exhibit hydrophilic cavities due to the inward-facing O-atoms, with the outward-facing ethyl portions provide a lipophilic shell. The optimal polyether ring size for binding different alkali cations was systematically evaluated revealing a close correlation between ring size (hole) and ionic radius that 15-crown-5, 18-crown-6 and 21-crown-7 selectively favors Na+, K+, and Cs+, respectively. Both the unique amphiphilicity and binding selectivity make crown ethers a good ion-binding and -transporting motif for constructing APCs, and in some cases, selective recognition and transport of specific ions have been achieved.